Reactions and enzymes of one metabolic pathway
- 4-hydroxyphenylpyruvate dioxygenase (EC 1.13.11.27) [Homo sapiens HPD; Mus musculus Hpd; Arabidopsis thaliana HPD]: 4-hydroxyphenylpyruvate + O2 = homogentisate + CO2
   note: multi-step reaction; natural substrates, multi-step reaction
   ids: KEGG R02521; MetaCyc 4-HYDROXYPHENYLPYRUVATE-DIOXYGENASE-RXN; SABIO-RK 2446; BRENDA BR37066
- tocopherol C-methyltransferase (EC 2.1.1.95) [Arabidopsis thaliana VTE4]: S-adenosyl-L-methionine + gamma-tocopherol = S-adenosyl-L-homocysteine + alpha-tocopherol
   note: natural substrates
   ids: KEGG R07236; MetaCyc TOCOPHEROL-O-METHYLTRANSFERASE-RXN; BRENDA BR43934
- tocopherol C-methyltransferase (EC 2.1.1.95) [Arabidopsis thaliana VTE4]: S-adenosyl-L-methionine + delta-tocopherol = S-adenosyl-L-homocysteine + beta-tocopherol
   note: natural substrates
   ids: KEGG R07504; MetaCyc RXN-2562; BRENDA BR52800
- 2-methyl-6-phytyl-1,4-hydroquinone methyltransferase (EC 2.1.1.295) [Arabidopsis thaliana VTE3]: S-adenosyl-L-methionine + 2-methyl-6-phytylbenzene-1,4-diol = S-adenosyl-L-homocysteine + 2,3-dimethyl-6-phytylbenzene-1,4-diol
   note: natural substrates
   ids: KEGG R07501; MetaCyc RXN-2542; BRENDA BR50939
- tocopherol cyclase (EC 5.5.1.24) [Arabidopsis thaliana VTE1]: gamma-tocopherol = 2,3-dimethyl-6-phytylbenzene-1,4-diol
   note: natural substrates
   ids: KEGG R07502; MetaCyc RXN-2543; BRENDA BR50792
- tocopherol cyclase (EC 5.5.1.24) [Arabidopsis thaliana VTE1]: delta-tocopherol = 2-methyl-6-phytylbenzene-1,4-diol
   note: natural substrates
   ids: KEGG R07503; MetaCyc RXN-2561; BRENDA BR50791
- homogentisate phytyltransferase (EC 2.5.1.115) [Arabidopsis thaliana HPT1]: phytyl diphosphate + homogentisate = diphosphate + 2-methyl-6-phytylbenzene-1,4-diol + CO2
   note: natural substrates
   ids: KEGG R07500; MetaCyc RXN-2541; SABIO-RK 16163; BRENDA BR50958
Gene names in square brackets are Swiss-Prot proteins with that EC number.

Pathway: vitamin E biosynthesis (tocopherols) (MetaCyc pathway; reactions matched in BKMS-react)